Latamoxef Drug Metabolism Action Pathway (SMP0143893, PW145561)

Organism: Homo sapiens
Category: Drug Action

Compounds and other labels in the diagram:
Latamoxef